Automatic matches of the figure's words to Homo sapiens gene names (unchecked): XK, NLRP1, DYNLL1, MAP1LC3A, EPHB2, MAPK1, MAPK3, CDK1, POLD1, WARS1, B3GNT2, CCNB1

Caption: Diagram showing the mechanism in which EA inhibits hepatocellular carcinoma by inducing autophagy and blocking the cell cycle. NAC, N-acetylcysteine; 3-MA, 3-methyladenine; ROS, reactive oxygen species.
Paper: Eupalinolide A induces autophagy via the ROS/ERK signaling pathway in hepatocellular carcinoma cells in vitro and in vivo. Yonghui Zhang, et al. Int J Oncol. 2022 Nov;61(5):131. PMC9507091, F9
Pathway figure: Eupalinolide A induces autophagy via the ROS/ERK signaling pathway in hepatocellular carcinoma cells in vitro and in vivo
